superoxide radicals degradation in Natronomonas pharaonis
Subsystem of OptFlux repository model iOG654, a genome-scale metabolic model of Natronomonas pharaonis. It holds 1 reaction.
The model file names no subsystems; reactions are grouped by the subsystem or pathway that their identifiers have in BiGG, VMH, KEGG or MetaCyc, so a group may be only a fragment of its pathway.

- 2 O2.- + 2 H+ <-> H2O2 + Oxygen in the intracellular. Superoxide:superoxide oxidoreductase, no gene assigned.